ANKRD20A12P (Homo sapiens): relations recorded in Comparative Toxicogenomics Database

ANKRD20A12P is affected by N,N-diethyl-m-toluamide [PMID 28991164]; benzo[a]pyrene [PMID 26238291]; benzo[a]pyrene diol epoxide I [PMID 26238291]; bisphenol A [PMID 31715268]; cisplatin [PMID 27392435]; dicrotophos [PMID 28302478]; fipronil [PMID 28991164]; nickel sulfate [PMID 22714537]; permethrin [PMID 37047231].